antimony oxide
Homo sapiens, Comparative Toxicogenomics Database, MeSH C091696

Antimony oxide results in increased activity of protein:
- NQO1 (PMID 9029048)

Antimony oxide results in increased expression of mRNA:
- NQO1 (PMID 9029048)
